Regulon: YybR/YdeP regulon
Species: Bacillus amyloliquefaciens FZB42
Database: RegPrecise 3
Biological process: Multidrug resistance
Regulator family: HxlR
Regulator locus tag: RBAM_037620
Regulog: YybR/YdeP - Bacillales
Regulator type: Transcription factor
Regulation mode: activator
Size: 3 genes in 3 operons
Method: comparative genomics reconstruction; positions are relative to the first gene's start codon

Regulated operons:
Operon yfkO
  Site: CAGTATCAAAATGAATACTA at -100 (score 5.5)
  yfkO (RBAM_008000): Oxygen-insensitive NAD(P)H nitroreductase (EC 1.-.-.-) / Dihydropteridine reductase (EC 1.5.1.34)
Operon yybR
  Site: TAGTATCAAAAAAGGTACTA at -33 (score 6)
  yybR (RBAM_037620): Transcriptional regulator, HxlR family
Operon ppaC
  Site: TAGTACCTTTTTTGATACTA at -193 (score 6)
  ppaC (RBAM_037630): Manganese-dependent inorganic pyrophosphatase (EC 3.6.1.1)
